Reaction catalysed:
- methyl-Co(III)-[glycine betaine-specific corrinoid protein] + (6S)-5,6,7,8-tetrahydrofolate = Co(I)-[glycine betaine-specific corrinoid protein] + (6S)-5-methyl-5,6,7,8-tetrahydrofolate + H(+)
Rhea reactions: methyl-Co(III)-[glycine betaine-specific corrinoid protein] + (6S)-5,6,7,8-tetrahydrofolate = Co(I)-[glycine betaine-specific corrinoid protein] + (6S)-5-methyl-5,6,7,8-tetrahydrofolate + H(+) (RHEA:66000)

Swiss-Prot proteins (1 in 1 organisms):
- Desulfitobacterium hafniense (strain Y51): mtgA (Q24SP6)

This is EC 2.1.1.378, [methyl-Co(III) glycine betaine-specific corrinoid protein]--tetrahydrofolate methyltransferase.
Class: Transferases (EC 2.-.-.-) > Transferring one-carbon groups (EC 2.1.-.-) > Methyltransferases (EC 2.1.1.-)
Comments:
- This enzyme, characterized from the anaerobic bacterium Desulfitobacterium hafniense Y51, catalyzes a similar reaction to that of EC 2.1.1.258, but in the opposite direction, transferring a methyl group from a methylated corrinoid protein to tetrahydrofolate.
- The corrinoid protein is specifically methylated by EC 2.1.1.376.
